serotonin and melatonin biosynthesis II

Organism: Arabidopsis thaliana
Source: AraCyc PMN 17

Identifier: PWY-8475
Pathway class: Neurotransmitter Biosynthesis
References: PMID 22016420, 21884550

Summary:
Supporting evidence for this pathway in Arabidopsis thaliana col: This pathway is on the list of Ubiquitous Plant Pathways (UPP) that was generated for the COMET project, which includes pathways that are thought to be present in all or most land plants. All UPP pathways are automatically imported into databases regardless of Pathologic predictions. Summary from MetaCyc: Background Melatonin appears to be present in all organisms, including bacteria, animals, and plants, though its biological functions differ among species. The roles of melatonin in plants are mainly associated with its antioxidant activity [PMID 22016420]. Serotonin and melatonin are both derived from the amino acid L-tryptophan. For the metazoan pathway see serotonin and melatonin biosynthesis. About this Pathway The biosynthesis of serotonin and melatonin in plants and cyanobacteria differ from the pathway in animals in the two enzymes that produce serotonin from L-tryptophan. While the metazoan pathway proceeds via 5-hydroxy-L-tryptophan, the plant pathway forms tryptamine as an intermediate [PMID 21884550]. Following the production of serotinin, the two pathways proceed similarly via N-acetyl-serotonin to form melatonin. EC 2.3.1.87, catalyzes the N-acetylation of serotonin to N-acetyl-serotonin, while EC 2.1.1.4 catalyzes the last step, which is also the limiting step in the pathway. Even though it has been documented that cyanobacteria produce melatonin, as of 2023 only one of the four enzymes (serotonin N-acetyltransferase) has been identified.

Steps:
1. L-tryptophan + H+ => tryptamine + CO2 (EC 4.1.1.28, 4.1.1.105; AROMATIC-L-AMINO-ACID-DECARBOXYLASE-RXN)
   no enzyme is linked to this step in the database
2. tryptamine + a reduced [NADPH-hemoprotein reductase] + dioxygen => serotonin + an oxidized [NADPH-hemoprotein reductase] + H2O (EC 1.14.14.186; RXN-8707)
   no enzyme is linked to this step in the database
3. acetyl-CoA + serotonin => H+ + coenzyme A + N-acetyl-serotonin (EC 2.3.1.87; RXN3DJ-35528)
   no enzyme is linked to this step in the database
4. S-adenosyl-L-methionine + N-acetyl-serotonin => H+ + S-adenosyl-L-homocysteine + melatonin (EC 2.1.1.4; ACETYLSEROTONIN-O-METHYLTRANSFERASE-RXN)
   enzyme: Flavone 3'-O-methyltransferase 1, encoded by OMT1 (AT5G54160); evidence: PMID 10700397, 12777055. Note: This enzyme has been shown to act as a 3'-O-methyltransferase on a variety of substrates, based both on in vitro assays and mutant phenotypes. The substrates characterized to date are quercetin [PMID 10700397, 12777055], myricetin [PMID 10700397], and caffeic acid, 5-OH-ferulic acid, 5-OH-coniferaldehyde, and 5-OH-coniferyl alcohol [PMID 12777055]. Another papers identifies the enzyme as a flavonol 3'-methyltransferase [PMID 10700397].
   enzyme: acetylserotonin O-methyltransferase, encoded by AT4G35160, AT4G35150

Genes (3): OMT1, AT4G35160, AT4G35150
